Relations of Homo sapiens MT1B in Comparative Toxicogenomics Database, through Pathway Commons
Pathway Commons computed the links between genes from records about chemicals. Many just mean that two genes share a chemical or a treatment in the cited papers.

MT1B changes the state of PTK2 [PMID 16402917].
MT1B is affected by (-)-epigallocatechin 3-gallate [PMID 35701726]; 17beta-estradiol [PMID 22574217]; 2,3,7,8-tetrachlorodibenzodioxine [PMID 26238291]; Arsenic Trioxide [PMID 19128835, 22521957]; CGP 52608 [PMID 28238834]; Copper [PMID 24690739, 25167922]; Gold [PMID 25523186]; N,N,N',N'-tetrakis(2-pyridylmethyl)ethylenediamine [PMID 19720134]; N,N-diethyl-m-toluamide [PMID 27091632]; Silver [PMID 26014281, 27180073, 28959546]; Zinc deficiency [PMID 11168427, 19720134, 20043934]; aflatoxin B1 [PMID 21641981, 27153756]; aldehyde [PMID 25014914]; azaspiracid [PMID 28939011]; bathocuproine disulfonic acid [PMID 15477007]; benzo[a]pyrene [PMID 20064835, 21871943, 27901495]; bleomycin A5 [PMID 21040473]; butanal [PMID 26079696]; cadmium atom [PMID 21297354, 22562489, 24284285, 31738976, 33559965, 35301059]; cadmium dichloride [PMID 26314618, 30998937]; cadmium sulfate [PMID 12064557, 14676411, 21783983]; copper(II) chloride [PMID 17211630, 19789329]; copper(II) oxide [PMID 22077320]; copper(II) sulfate [PMID 16283523, 19549813, 20599845]; dexamethasone [PMID 25047013].
MT1B is affected by disulfiram [PMID 19789329, 24690739]; fipronil [PMID 27091632]; malathion [PMID 37047231]; menadione [PMID 20044591]; methoxyacetic acid [PMID 15103026]; ochratoxin A [PMID 19720134]; organoselenium compound [PMID 25167922]; paracetamol [PMID 11793227]; pentanal [PMID 26079696]; progesterone [PMID 18037150]; promegestone [PMID 15103026]; propanal [PMID 26079696]; pyrrolidine dithiocarbamate [PMID 15477007]; silicon dioxide [PMID 23806026]; silver molecular entity [PMID 32447489]; silver(1+) nitrate [PMID 19508889, 22831968, 27180073]; sodium arsenite [PMID 20371982, 24516582]; thioacetamide [PMID 11793227]; valproic acid [PMID 23527032]; zinc sulfate [PMID 22722935].
MT1B is in a complex with RORA.